RHEA:80571: 4-vinylguaiacol dioxygenase

Enzyme classification: EC 1.13.11.94, 4-vinylguaiacol dioxygenase
Equation: 4-vinylphenol + O2 = 4-hydroxybenzaldehyde + formaldehyde
Left side:
- 4-vinylphenol [4-hydroxystyrene]: CHEBI:1883; formula C8H8O, charge 0; SMILES C=Cc1ccc(O)cc1
- O2 [dioxygen]: CHEBI:15379; formula O2, charge 0; SMILES O=O
Right side:
- 4-hydroxybenzaldehyde: CHEBI:17597; formula C7H6O2, charge 0; SMILES O=Cc1ccc(O)cc1
- formaldehyde: CHEBI:16842; formula CH2O, charge 0; SMILES C=O
Reaction SMILES (left to right): C=CC1=CC=C(O)C=C1.O=O>>[H]C(=O)C1=CC=C(O)C=C1.[H]C([H])=O
Status: approved, chemically balanced.
Cross-references: MetaCyc RXN-24386; KEGG R13380

Literature: PMID:30376327
